Curated chemical-gene interactions, Comparative Toxicogenomics Database
Organism: Mus musculus

Effects on cell and tissue processes:
- [bisphenol F affects heterocycle metabolic process] which results in increased abundance of the compound, in Liver (PMID 38685157)

Compound: 6-hydroxynicotinic acid (MeSH C046300)
